cyp17a2 (ZFIN:ZDB-GENE-100822-1)
Organism: Danio rerio
Type: Gene Ontology causal activity model

Annotated activities:
- cyp17a2 acts causally upstream of or within progesterone metabolic process [PMID 25533464]
- cyp17a2 has steroid 17-alpha-monooxygenase activity [PMID 25533464]